A human gene variant entry

Variations:
  mutations; OmimVar: 603646

Name of this variant: COX15 mutation
KEGG variant 1355v1, Homo sapiens
Type: 
Gene: COX15  cytochrome c oxidase assembly homolog COX15

References:
  Antonicka H et al. Mutations in COX15 produce a defect in the mitochondrial heme biosynthetic pathway, causing early-onset fatal hypertrophic cardiomyopathy. Am J Hum Genet 72:101-14 (2003) PMID:12474143
